MNXR96463: Cytochrome b6/f complex

Reaction: 2 PMF [side 1] + Plastoquinol [side 2] + 2 Plastocyanin(Cu2+) [side 2] = 2 PMF [side 2] + Plastoquinone [side 2] + 2 Plastocyanin(Cu+) [side 2]
Not balanced or not checked. Transport between compartments.
Compounds:
- PMF (MNXM01; mnx:PMF), H, charge 1, SMILES [H+]
- Plastoquinol (MNXM145595; biggM:pqh2)
- Plastocyanin(Cu2+) (MNXM145922; biggM:pcox)
- Plastoquinone (MNXM145596; biggM:pq)
- Plastocyanin(Cu+) (MNXM145921; biggM:pcrd)

The same reaction in each source database:
- BiGG CBFC (Cytochrome b6/f complex): 4 H+ [u] + Plastoquinone [u] + 2 Plastocyanin(Cu+) [u] = Plastoquinol [u] + 2 Plastocyanin(Cu2+) [u] + 2 H+ [chloroplast]
- BiGG CBFCpp (Cytochrome b6/f complex periplasm): 4 H+ [periplasm] + 2 Plastocyanin(Cu+) [periplasm] + Plastoquinone [periplasm] = 2 H+ [cytosol] + 2 Plastocyanin(Cu2+) [periplasm] + Plastoquinol [periplasm]
- BiGG CBFCu (Cytochrome b6/f complex): 4 H+ [u] + Plastoquinone [u] + 2 Plastocyanin(Cu+) [u] = 2 H+ [cytosol] + Plastoquinol [u] + 2 Plastocyanin(Cu2+) [u]
